RRT5 (SGD:S000001928)
Organism: Saccharomyces cerevisiae S288C
Type: Gene Ontology causal activity model

Annotated activities:
- RRT5 has no recorded molecular function [no data found: GO_REF:0000015]
- RRT5 has no recorded biological process [no data found: GO_REF:0000015]
Other statements:
- RRT5 (located in prospore membrane) [high throughput direct assay: PMID 24390141]